Possible Homo sapiens genes, matched automatically to the figure's text: JAK1, IL13RA1, TYK2, JAK2, STAT6, LPA, RHO, SRF, MRTFA, MRTFB, STAT3, SRC, NOX4, MC1R

Caption: Latent TGF-β can notably be activated by integrins (notably from the αV class) or thrombospondins. In its active form, TGF-β can interact with a specific heterodimeric receptor (TGF-β-R-I and -II). Two TGF-β-dependent signalization pathways are described: a canonical pathway involving the interaction of TGF-β-R-I with smad 2/3 and 4; and a non-canonical pathway, Smad independent, that notably involves (but is not limited to) c-Abl, TAK1, p38, JNK, SRC, RhoA/ROCK and JAK2-STAT-3. TGF-β1 also increases SSc-related oxidative stress notably through the up-regulation of NADPH oxidase (NOX) 4. This upregulation of NOX4 by TGF-β1 is smad3 dependent and results in increased collagen type I, alpha-SMA and fibronectin 1 gene expression in dermal fibroblasts. These effects are suppressed by pan-NOX inhibitors such as diphenyleneidonium (not represented) or specific NOX1/4 inhibitor such as GKT-137831 (not represented), highlighting that NOX4 may constitute a relevant therapeutic target (,). IL-6 mediates its effects through its receptor (composed of IL-6Ra or the soluble form of IL-6R in association with a 130kDA signaling transducer (gp130)) that activates JAK1/2/TYK2 with subsequent phosphorylation of STAT3 (predominantly) and STAT 1. STAT-3 acts as a key integrator of profibrotic signals. STAT3 notably promotes the production of key extra-cellular matrix components such as col1a1, col1a2, and profibrotic markers such as CTGF/CCN2 (). CTGF/CCN2 exerts profibrotic properties notably as a co-factor of TGF-β signaling and as a target of YAP. CTGF/CCN2 can interact with specific receptors (such as integrins or lipoprotein receptor-related proteins), extra-cellular matrix proteins (such as fibronectin or perlecan) and growth-factors (such as VEGF and TGF-β), with subsequent activation of fibroblast proliferation and myofibroblasts activation, although the specific mechanisms involved are still to be determined (,). Rho serves as another integrator of profibrotic pathways and can be activated by TGF-β, LPA agonists or integrin signaling in a FAK dependent manner. Rho subsequently activates ROCK that participates in a cascade sustaining fibrotic response and induces cytoskeleton remodeling. In return, increased extra-cellular matrix stiffness participates in the activation of latent TGF-β perpetuating a pro-fibrotic pathogenic loop. IL-4 and IL-13 participate in fibrosis by inducing the proliferation of fibroblasts and by increasing their production of TGF-β and CTGF/CCN2 in a STAT6 dependent manner (). On the contrary, α-MSH and MC1-R agonists may exert anti-fibrotic properties by suppressing TGF-β signaling although the precise sub-cellular mechanisms are still to be determined.FAK=focal adhesion kinase, LPA= lysophosphatidic acid; LPA-R=LPA-Receptor; IL-6R=IL-6 receptor; TGF-βRI & II= TGF-β receptor I & II; PAI-1=plasminogen activator inhibitor 1; ROS=Reactive Oxygen Species; YAP=Yes Associated Protein; α-MSH =α-Melanocyte-stimulating hormone; IL-4Rα=IL-4 receptor α; IL-13Rα1= IL-13 receptor α1; ECM=Extra-cellular matrix
Paper: New promising drugs for the treatment of systemic sclerosis: Pathogenic considerations, enhanced classifications, and personalized medicine. Alain Lescoat, et al. Expert Opin Investig Drugs. ;30(6):635-652. PMC8292968, F2
Pathway figure: Non approved pharmacological targets and interaction of selected profibrotic pathways in SSc myofibroblasts that are currently being evaluated in clinical trials
